Ratio heatmaps of identified canonical TCR signaling proteins that showed significant changes of phosphopeptide abundance for both types of stimulation (q value < 0.05; > 2–fold or < 0.5-fold)
Wide-scale quantitative phosphoproteomic analysis reveals that cold treatment of T cells closely mimics soluble antibody stimulation. Qinqin Ji, et al. J Proteome Res. ;14(5):2082-2089. PMC4428545, F2

Ratio heatmaps of identified canonical TCR signaling proteins that showed significant changes of phosphopeptide abundance for both types of stimulation (q value < 0.05; > 2–fold or < 0.5-fold). Depicted is the canonical TCR signaling pathway with quantitative ratio heatmaps beside each protein, corresponding to the changes in phoshphorylation between stimulated cells (cold or CD3/4 antibody stimulation) and control cells. Cold vs control is the heatmap square on the left of each pair while CD3/4 vs control is on the right. Data represent five biological replicate experiments. Green represents elevated phosphorylation in stimulated cells relative to control whereas red was elevated in control relative to stimulation. White dots within the heatmap indicate statistically significant differences.

Text mining of the figure suggests these Homo sapiens genes: GRB2, ITK, CD4, CD28
